Drug: Hyaluronidase (JAN/INN)
KEGG drug D04456
Also called: Amphadase (TN)

Efficacy
  Adjuvant (spreading)

Classification
  Anatomical Therapeutic Chemical (ATC) classification > B BLOOD AND BLOOD FORMING ORGANS > B06 OTHER HEMATOLOGICAL AGENTS > B06A OTHER HEMATOLOGICAL AGENTS > B06AA Enzymes > B06AA03 Hyaluronidase
  New drug approvals in the USA [br08319.html] > New molecular entities and new therapeutic biological products
  New drug approvals in the USA, Europe and Japan [br08328.html] > Approval dates by FDA, EMA and PMDA

Comment
  Hyaluronidase [EC:3.2.1.35]
  ATC code: B06AA03
  Chemical structure group: DG00190
  Product (DG00190): D04455<US> D04456<US> D06604<US>
  Product (mixture): D11967<JP/US>

Cross-references
  CAS: 9001-54-1
  PubChem: 47206321
  NIKKAJI: J209.195J
